Aqp7 (MGI:MGI:1314647)
GO-CAM causal activity model. Organism: Mus musculus.

Annotated activities:
- Aqp7 acts causally upstream of or within water transport [PMID 11066060]
- Aqp7 acts causally upstream of or within renal water absorption [PMID 15998844]
- Aqp7 acts causally upstream of or within glycerol transmembrane transport (occurs in proximal straight tubule of outer stripe of outer medulla) [PMID 15998844]
- Aqp7 has water channel activity [PMID 11066060]
Other statements:
- Aqp7 (located in plasma membrane) [PMID 11066060]